Transcription factor: DENND4A (DENN domain containing 4A)
Species: Homo sapiens
Database: OmniPath curated transcription factor targets

Targets, with the resources that list them (1):
- ERBB2 (erb-b2 receptor tyrosine kinase 2): TRRUST; PMID 23421821
